Organism: Homo sapiens

Receptors in cell-cell communication lists:
- LRP1 (Prolow-density lipoprotein receptor-related protein 1): listed by Baccin 2019 (via LIANA), CellTalkDB, Cellinker (via LIANA), ConnectomeDB2025, EMBRACE (via LIANA), LIANA consensus, LRdb, NicheNet v2, OmniPath ligrecextra, Ramilowski 2015, connectomeDB2020, iTALK; secreted ligand; inferred from the human pair; literature supported; PMID 9716487, 7721852

Ligand: LIPC
Protein name: Hepatic triacylglycerol lipase